Curated model of A. baumannii AYE (BioModels MODEL2406250007): Galactose metabolism
Organism: Acinetobacter baumannii AYE
2 reactions and 3 genes.

- D-Glucose 1-phosphate + H+ + UTP ⇌ Diphosphate + UDPglucose in the cytosol. UTP-glucose-1-phosphate uridylyltransferase (irreversible) (EC 2.7.7.9, 2.7.7.64), encoded by ABAYE_RS18870.
- UDPglucose ⇌ UDPgalactose in the cytosol. UDPglucose 4-epimerase (EC 5.1.3.2), encoded by ABAYE_RS08155 or ABAYE_RS18875.